TNFSF4: pathway-derived functional interactions
Reactome functional interaction network. Organism: Homo sapiens.

- TNFSF4 is acted on by [expression control] EP300.
- TNFSF4 is functionally linked, without direction, to [same complex, shared input] TNFRSF4.